L-arginine biosynthesis in Salmonella paratyphi A (strain AKU_12601)

Class: Amino-acid biosynthesis

Regulator: Arginine repressor, gene argR (SSPA3013), UniProt B5BGR4
  Location: Cytoplasm
  Function: Regulates arginine biosynthesis genes.

Sub-pathway: L-ornithine from N(2)-acetyl-L-ornithine (linear)
Step 1 of 1: Acetylornithine deacetylase, gene argE (SSPA3684), UniProt B5BJN1, EC 3.5.1.16
  N(2)-acetyl-L-ornithine + H2O = L-ornithine + acetate [RHEA:15941]
  Cofactors: Zn(2+), Co(2+), glutathione
  Location: Cytoplasm
  Function: Catalyzes the hydrolysis of the amide bond of N(2)-acetylated L-amino acids. Cleaves the acetyl group from N-acetyl-L-ornithine to form L-ornithine, an intermediate in L-arginine biosynthesis pathway, and a branchpoint in the synthesis of polyamines.
  Evidence for the pathway: by sequence model

Sub-pathway: L-arginine from L-ornithine and carbamoyl phosphate
Step 3 of 3: Argininosuccinate lyase, gene argH (SSPA3687), UniProt B5BJN4, EC 4.3.2.1
  2-(N(omega)-L-arginino)succinate = fumarate + L-arginine [RHEA:24020]
  Location: Cytoplasm
  Evidence for the pathway: by sequence model

Sub-pathway: N(2)-acetyl-L-ornithine from L-glutamate
Step 2 of 4: Acetylglutamate kinase, gene argB (SSPA3686), UniProt B5BJN3, EC 2.7.2.8
  N-acetyl-L-glutamate + ATP = N-acetyl-L-glutamyl 5-phosphate + ADP [RHEA:14629]
  Location: Cytoplasm
  Function: Catalyzes the ATP-dependent phosphorylation of N-acetyl-L-glutamate.
  Evidence for the pathway: by sequence model
